PLCG1 (Homo sapiens): relations recorded in HumanCyc
These relations were computed from reaction records, so a cited paper may support only one of the underlying steps.

PLCG1 catalyses a step that follows the step catalysed by INPP5B [PMID 1644792, 1718960, 2167438, 7607669, 7612006, 7633416 and 21 more]; INPP5E [PMID 1644792, 2167438, 7607669, 7612006, 7633416, 7721860 and 20 more]; INPP5F [PMID 11274189]; INPP5J [PMID 10593988]; INPP5K [PMID 10753883]; OCRL [PMID 1644792, 2167438, 7607669, 7612006, 7633416, 7721860 and 20 more]; SYNJ1 [PMID 1644792, 2167438, 7607669, 7612006, 7633416, 7721860 and 21 more]; SYNJ2 [PMID 1644792, 2167438, 7607669, 7612006, 7633416, 7721860 and 21 more]; TPTE2.
PLCG1 catalyses a step that precedes the step catalysed by AGK; CEPT1 [PMID 1644792, 2167438, 7607669, 7612006, 7633416, 7789993 and 17 more]; DAGLA [PMID 1333955, 1644792, 2550068, 2841328, 7890667, 8050374 and 18 more]; DAGLB [PMID 1333955, 1644792, 2550068, 2841328, 7890667, 8050374 and 18 more]; DGAT1 [PMID 1644792, 2167438, 7607669, 7612006, 7633416, 7789993 and 17 more]; DGAT2 [PMID 1644792, 2167438, 7607669, 7612006, 7633416, 7789993 and 17 more]; DGKA [PMID 1333955, 1644792, 2167438, 2175712, 2550068, 2841328 and 32 more]; DGKB [PMID 1333955, 1644792, 2167438, 2175712, 2550068, 2841328 and 32 more]; DGKD [PMID 1333955, 1644792, 2167438, 2175712, 2550068, 2841328 and 32 more]; DGKE [PMID 1333955, 1644792, 2175712, 2550068, 2841328, 7890667 and 16 more]; DGKG [PMID 1333955, 1644792, 2167438, 2175712, 2550068, 2841328 and 32 more]; DGKH [PMID 1333955, 1644792, 2167438, 2175712, 2550068, 2841328 and 32 more]; DGKI [PMID 1333955, 1644792, 2167438, 2175712, 2550068, 2841328 and 32 more]; DGKK [PMID 1333955, 1644792, 2175712, 2550068, 2841328, 7890667 and 16 more]; DGKQ [PMID 1333955, 1644792, 2167438, 2175712, 2550068, 2841328 and 32 more]; DGKZ [PMID 1333955, 1644792, 2167438, 2175712, 2550068, 2841328 and 32 more]; INPP1 [PMID 1644792, 2167438, 2906139, 7607669, 7612006, 7633416 and 18 more]; INPP5F; LIPE [PMID 8812477]; MOGAT1; MOGAT3; SELENOI [PMID 1644792, 2167438, 7607669, 7612006, 7633416, 7789993 and 17 more].
PLCG1 controls consumption of 1-phosphatidyl-1D-myo-inositol 4-phosphate.
PLCG1 controls production of 1D-myo-inositol 1,4-bisphosphate(4-) [PMID 1644792, 2167438, 7607669, 7612006, 7633416, 7789993 and 16 more].